The Nicalin (Nicalin) Family (TC 8.A.144)

Transporter Classification Database family. Class 8: Accessory Factors Involved in Transport; subclass 8.A: Auxiliary transport proteins.

The Nicalin (Nicalin) Family McGilvray et al. 2020 described a ~ 360 kDa ribosome-associated complex comprising the core Sec61 channel (TC# 3.A.5.9.1) and five accessory factors: TMCO1 (TC# 1.A.106.1.1), CCDC47 (TC# 8.A.142.1.1) and the Nicalin (TC# 8.A.144.1.1)-TMEM147 (TC# 8.A.145.1.1)-NOMO2 (8.A.146.1.1) complex. Cryo-EM revealed a large assembly at the ribosome exit tunnel organized around a central membrane cavity. Similar to protein-conducting channels that facilitate movement of TMSs, cytosolic and luminal funnels in TMCO1 and TMEM147, respectively, suggested routes into the central membrane cavity. High-throughput mRNA sequencing showed selective translocon engagement with hundreds of different multi-pass membrane proteins. Consistent with a role in multi-pass membrane protein biogenesis, cells lacking different accessory components showed reduced levels of one such client, the glutamate transporter EAAT1 (TC# 2.A.23.2.6). These results identified a human translocon complex and provided a molecular framework for understanding its role in multi-pass membrane protein biogenesis (McGilvray et al. 2020).